microRNA: hsa-miR-4450
Species: Homo sapiens
Database: miRTarBase
Content: experimentally tested microRNA to target interactions; genes are those of the organism named

Weak evidence from HITS-CLIP, PMID 19536157 (3):
- ACSBG1 (acyl-CoA synthetase bubblegum family member 1)
- CACNB2 (calcium voltage-gated channel auxiliary subunit beta 2)
- ZNF281 (zinc finger protein 281)

Weak evidence from HITS-CLIP, PMID 23313552 (2):
RIMKLB, TEX261

Weak evidence from HITS-CLIP, PMID 23824327 (2):
- LAT2 (linker for activation of T cells family member 2)
- TMCC2 (transmembrane and coiled-coil domain family 2)

Weak evidence from HITS-CLIP, PMID 27418678 (1):
- KLHL3 (kelch like family member 3)

Weak evidence from PAR-CLIP, PMID 20371350 (4):
BAK1, DLC1, EIF4A2, PPFIA4

Weak evidence from PAR-CLIP, PMID 21572407 (3):
HAND1, HMGA2, MPRIP

Weak evidence from PAR-CLIP, PMID 22012620 (1):
HNRNPD

Weak evidence from PAR-CLIP, PMID 22100165 (2):
KCNN3, CHD7

Weak evidence from PAR-CLIP, PMID 23446348 (4):
- NFIB (nuclear factor I B)
- RTL8A (retrotransposon Gag like 8A)
- PPP1R9B (protein phosphatase 1 regulatory subunit 9B)
- CERS2 (ceramide synthase 2)

Weak evidence from PAR-CLIP, PMID 23592263 (27):
- APH1A (aph-1A gamma-secretase subunit)
- BTBD3 (BTB domain containing 3)
- CIAPIN1 (cytokine induced apoptosis inhibitor 1)
- CLIP2 (CAP-Gly domain containing linker protein 2)
- DCAF15 (DDB1 and CUL4 associated factor 15)
- DUSP18 (dual specificity phosphatase 18)
- ETV7 (ETS variant transcription factor 7)
- FN3K (fructosamine 3 kinase)
- HNRNPUL1 (heterogeneous nuclear ribonucleoprotein U like 1)
- IFNLR1 (interferon lambda receptor 1)
- LMBR1L (limb development membrane protein 1 like)
- NKAPD1 (NKAP domain containing 1)
- NPM1 (nucleophosmin 1)
- RGS16 (regulator of G protein signaling 16)
- RRAD (RRAD, Ras related glycolysis inhibitor and calcium channel regulator)
- SAMD4B (sterile alpha motif domain containing 4B)
- SLC29A2 (solute carrier family 29 member 2)
- SLC38A2 (solute carrier family 38 member 2)
- SUMO1 (small ubiquitin like modifier 1)
- TCOF1 (treacle ribosome biogenesis factor 1)
- THBS1 (thrombospondin 1)
- TNFAIP1 (TNF alpha induced protein 1)
- TRIM28 (tripartite motif containing 28)
- UBQLNL (ubiquilin like)
- VPS72 (vacuolar protein sorting 72 homolog)
- WNT10B (Wnt family member 10B)
- YARS1 (tyrosyl-tRNA synthetase 1)

Weak evidence from PAR-CLIP, PMID 26701625 (13):
- NIPA2 (NIPA magnesium transporter 2)
- LUZP1 (leucine zipper protein 1)
- CFL1 (cofilin 1)
- TMX2 (thioredoxin related transmembrane protein 2)
- NFIC (nuclear factor I C)
- ARRB2 (arrestin beta 2)
- AKT1S1 (AKT1 substrate 1)
- RPS6KA4 (ribosomal protein S6 kinase A4)
- SLC25A23 (solute carrier family 25 member 23)
- CPSF7 (cleavage and polyadenylation specific factor 7)
- ZNF764 (zinc finger protein 764)
- MLLT1 (MLLT1 super elongation complex subunit)
- HSP90B1 (heat shock protein 90 beta family member 1)

Weak evidence from PAR-CLIP, PMID 27292025 (3):
IPO7, SPON2, TRMT112
